Pathway figure: Circuit representations of ROS effects on the HIF1A pathway
Paper: Reactive Oxygen Species Regulate Hypoxia-Inducible Factor 1α Differentially in Cancer and Ischemia . Amina A. Qutub, et al. Mol Cell Biol. 2008 Aug;28(16):5106-5119. PMC2519710, F8
Automatic matches of the figure's words to Homo sapiens gene names (unchecked): HIF1A, EGLN1, ARNT2, HIF3A, ARNT, EPAS1

Caption: Circuit representations of ROS effects on the HIF1α pathway. (A) Coherent feed-forward loop type 4 in hypoxia, where ROS blocks PHD2 expression, leading to upregulation of HIF1α; another upregulation of HIF1α by ROS may come as a direct dependency of oxygen availability. (B) Incoherent type 1 feed-forward loop, where ROS may increase HIF1α through limiting O2 availability, ferrous iron, and Asc or decrease HIF1α by increasing 2OG and Fe2+ or donating O2 in hypoxia. (C) Incoherent type 2 feed-forward loop, where ROS blocks HIF1α through PHD2 or independently by donating O2 in hypoxia. (D) Incoherent type 3 feed-forward loop, where ROS increases 2OG and Fe2+ or, conversely, blocks PHD2. (E) Succinate follows a coherent type 4 mechanism to increase the HIF1 response by blocking PHD2 or possibly by independently signaling a limitation in O2 availability. (F) A coherent type 4 loop can describe the effects of hypoxia on HIF1α, through PHD2-dependent and O2-independent mechanisms (e.g., the AKT pathway).
